Pimpinellin (cpd06180) in ModelSEED biochemistry

formula C13H10O5, charge 0, mass 246.0; SMILES COc1c(OC)c2occc2c2oc(=O)ccc12; InChIKey BQPRWZCEKZLBHL-UHFFFAOYSA-N

KEGG C09285; MetaCyc CPD-9834

Formed in:
- Angelicin => Pimpinellin (rxn25771)
- Sphondin => Pimpinellin (rxn25772)